# molybdopterin-guanine dinucleotide biosynthesis protein
KEGG ortholog K13818
Symbol: mobAB
EC: 2.7.7.77

Reactions catalysed:
  Molybdoenzyme molybdenum cofactor + GTP <=> Guanylyl molybdenum cofactor + Diphosphate (R11581)

Pathways:
  Folate biosynthesis (map00790)
  Metabolic pathways (map01100)

Functional classification:
  Enzymes > 2. Transferases > 2.7  Transferring phosphorus-containing groups > 2.7.7  Nucleotidyltransferases > 2.7.7.77  molybdenum cofactor guanylyltransferase

Cross-references:
  COG: COG0746 COG1763
  GO: 0061603
